Reaction: Reduced glutathione + 2-Bromoacetaldehyde <-> Hydrobromic acid + S-(Formylmethyl)glutathione (SABIO-RK)
Pathways: Metabolism of xenobiotics by cytochrome P450
KEGG Reaction: R07116